MNXR197917: 3-ketovalidoxylamine C-N-lyase

Reaction: 5D-(5/6)-5-C-(hydroxymethyl)-2,6-dihydroxycyclohex-2-en-1-one (MNXM1371641) + 4-nitroaniline (MNXM2087) = 4-nitrophenyl-3-ketovalidamine (MNXM4694)
Mass and charge balanced.
Compounds:
- 5D-(5/6)-5-C-(hydroxymethyl)-2,6-dihydroxycyclohex-2-en-1-one (MNXM1371641; chebi:16694), C7H10O4, charge 0, SMILES O=C1C(O)=CC[C@@H](CO)[C@@H]1O
- 4-nitroaniline (MNXM2087; chebi:17064), C6H6N2O2, charge 0, SMILES NC1=CC=C([N+](=O)[O-])C=C1
- 4-nitrophenyl-3-ketovalidamine (MNXM4694; chebi:15984), C13H16N2O6, charge 0, SMILES O=C1[C@@H](O)[C@@H](NC2=CC=C([N+](=O)[O-])C=C2)C[C@H](CO)[C@H]1O
EC numbers: 4.3.3.1 (3-ketovalidoxylamine C-N-lyase)

The same reaction in each source database:
- MetaCyc 3-KETOVALIDOXYLAMINE-C-N-LYASE-RXN: 4-nitrophenyl-3-ketovalidamine => 4-nitroaniline + 5-D-(5/6)-5-C-(hydroxymethyl)-2,6-dihydroxycyclohex-2-en-1-one
- Rhea 22768: 4-nitrophenyl-3-ketovalidamine = 5D-(5/6)-5-C-(hydroxymethyl)-2,6-dihydroxycyclohex-2-en-1-one + 4-nitroaniline
